Pathway: L-methionine biosynthesis via salvage pathway
Organism: Drosophila simulans (Fruit fly)

Class: Amino-acid biosynthesis

Sub-pathway: L-methionine from S-methyl-5-thio-alpha-D-ribose 1-phosphate
Step 1 of 6: Methylthioribose-1-phosphate isomerase, gene GD16414, UniProt B4QSM8, EC 5.3.1.23
  5-(methylsulfanyl)-alpha-D-ribose 1-phosphate = 5-(methylsulfanyl)-D-ribulose 1-phosphate [RHEA:19989]
  Location: Cytoplasm. Nucleus
  Evidence for the pathway: by sequence model
Step 2 of 6: Probable methylthioribulose-1-phosphate dehydratase, gene GD17142, UniProt B4R4E9, EC 4.2.1.109
  5-(methylsulfanyl)-D-ribulose 1-phosphate = 5-methylsulfanyl-2,3-dioxopentyl phosphate + H2O [RHEA:15549]
  Cofactors: Zn(2+)
  Location: Cytoplasm
  Evidence for the pathway: by sequence model
Step 3 of 6: Enolase-phosphatase E1, gene GD19634, UniProt B4QW91, EC 3.1.3.77
  5-methylsulfanyl-2,3-dioxopentyl phosphate + H2O = 1,2-dihydroxy-5-(methylsulfanyl)pent-1-en-3-one + phosphate [RHEA:21700]
  Cofactors: Mg(2+)
  Location: Cytoplasm. Nucleus
  Function: Bifunctional enzyme that catalyzes the enolization of 2,3-diketo-5-methylthiopentyl-1-phosphate (DK-MTP-1-P) into the intermediate 2-hydroxy-3-keto-5-methylthiopentenyl-1-phosphate (HK-MTPenyl-1-P), which is then dephosphorylated to form the acireductone 1,2-dihydroxy-3-keto-5-methylthiopentene (DHK-MTPene).
  Evidence for the pathway: by sequence model
Step 4 of 6: Enolase-phosphatase E1, gene GD19634, UniProt B4QW91, EC 3.1.3.77
  5-methylsulfanyl-2,3-dioxopentyl phosphate + H2O = 1,2-dihydroxy-5-(methylsulfanyl)pent-1-en-3-one + phosphate [RHEA:21700]
  Cofactors: Mg(2+)
  Location: Cytoplasm. Nucleus
  Function: Bifunctional enzyme that catalyzes the enolization of 2,3-diketo-5-methylthiopentyl-1-phosphate (DK-MTP-1-P) into the intermediate 2-hydroxy-3-keto-5-methylthiopentenyl-1-phosphate (HK-MTPenyl-1-P), which is then dephosphorylated to form the acireductone 1,2-dihydroxy-3-keto-5-methylthiopentene (DHK-MTPene).
  Evidence for the pathway: by sequence model
